MNXR130778: carbonyl reductase (NADPH)

Reaction: 4-Benzoylpyridine + H(+) + NADPH = Phenyl(pyridin-4-yl)methanol + NADP(+)
Mass and charge balanced.
EC numbers: 1.1.1.184 (carbonyl reductase (NADPH))

The same reaction in each source database:
- SABIO-RK 11767: H+ + NADPH + 4-Benzoylpyridine = NADP+ + Phenyl(pyridin-4-yl)methanol
